Curated chemical-gene interactions, Comparative Toxicogenomics Database
Organism: Dreissena polymorpha

The compound results in decreased expression of mRNA:
- ABCB1, AHR, CAT (PMID 21872554)

Compound: Carbamazepine (MeSH D002220)
